Olfr1364 (MGI:MGI:3031198)
GO-CAM causal activity model. Organism: Mus musculus.

Annotated activities:
- Or2w2 acts causally upstream of or within sensory perception of smell [PMID 14611657]
- Or2w2 acts causally upstream of or within G protein-coupled receptor signaling pathway [PMID 14611657]
- Or2w2 has olfactory receptor activity [PMID 14611657]
Other statements:
- Or2w2 (located in membrane) [PMID 14611657]